One subsystem of Curated model of A. baumannii ATCC 19606 (BioModels MODEL2406250008), a genome-scale metabolic model of Acinetobacter baumannii ATCC 19606 = CIP 70.34 = JCM 6841: 179 reactions and 198 genes (part 1 of 2).

1. Urea-1-carboxylate amidohydrolase, EC 3.5.1.54
   Urea-1-carboxylate + H2O -> 2 CO2 + 2 Ammonia  (cytoplasm)
   Genes: PROKKA_03600 or PROKKA_03618

2. Isocitrate:NADP+ oxidoreductase (decarboxylating), EC 1.1.1.42
   Isocitrate + NADP+ -> NADPH + 2-Oxoglutarate + CO2 + H+  (cytoplasm)
   Genes: PROKKA_02091 or PROKKA_02093

3. L-Alanine:2-oxoglutarate aminotransferase, EC 2.6.1.2
   2-Oxoglutarate + L-Alanine <-> Pyruvate + L-Glutamate  (cytoplasm)
   Genes: PROKKA_03209

4. pyruvate:thiamin diphosphate acetaldehydetransferase (decarboxylating), EC 1.2.4.1
   Thiamin diphosphate + Pyruvate -> 2-(alpha-Hydroxyethyl)thiamine diphosphate + CO2  (cytoplasm)
   Genes: PROKKA_02978 and PROKKA_02979

5. ATP:pyruvate,water phosphotransferase, EC 2.7.9.2
   ATP + Pyruvate + H2O -> AMP + Phosphoenolpyruvate + Orthophosphate  (cytoplasm)
   Genes: PROKKA_02477

6. 2-phospho-D-glycerate hydro-lyase (phosphoenolpyruvate-forming), EC 4.2.1.11
   2-Phospho-D-glycerate <-> Phosphoenolpyruvate + H2O  (cytoplasm)
   Genes: PROKKA_02736

7. (S)-Lactate:NAD+ oxidoreductase, EC 1.1.1.27
   (S)-Lactate + NAD+ <-> Pyruvate + NADH + H+  (cytoplasm)
   Genes: PROKKA_02376

8. (R)-Lactate:NAD+ oxidoreductase, EC 1.1.1.28
   Pyruvate + NADH + H+ <-> (R)-Lactate + NAD+  (cytoplasm)
   Genes: PROKKA_01034

9. (2-Aminoethyl)phosphonate:pyruvate aminotransferase, EC 2.6.1.37
   2-Aminoethylphosphonate + Pyruvate <-> Phosphonoacetaldehyde + L-Alanine  (cytoplasm)
   Genes: PROKKA_03715

10. 2-Phosphonoacetaldehyde phosphonohydrolase, EC 3.11.1.1
   Phosphonoacetaldehyde + H2O <-> Acetaldehyde + Orthophosphate  (cytoplasm)
   Genes: PROKKA_03716

11. Acetaldehyde:NAD+ oxidoreductase, EC 1.2.1.3, 1.2.1.5
   Acetaldehyde + NAD+ + 2 H2O -> NADH + Acetate + H+  (cytoplasm)
   Genes: PROKKA_03701 or PROKKA_02119 or PROKKA_02541 or PROKKA_00219

12. Acetate:CoA ligase (AMP-forming), EC 6.2.1.1
   ATP + Acetate + CoA -> AMP + Diphosphate + Acetyl-CoA  (cytoplasm)
   Genes: PROKKA_02495 or PROKKA_01207 or PROKKA_00999

13. acetyl-CoA:phosphate acetyltransferase, EC 2.3.1.8
   Acetyl-CoA + Orthophosphate <-> Acetyl phosphate + CoA  (cytoplasm)
   Genes: PROKKA_00635

14. ATP:acetate phosphotransferase, EC 2.7.2.1, 2.7.2.15
   Acetyl phosphate + ADP -> Acetate + ATP  (cytoplasm)
   Genes: PROKKA_00634

15. succinyl-CoA:acetate CoA-transferase, EC 2.8.3.18
   Acetate + Succinyl-CoA <-> Acetyl-CoA + Succinate  (cytoplasm)
   Genes: PROKKA_01414

16. Acetyl-CoA:oxaloacetate C-acetyltransferase (thioester-hydrolysing), EC 2.3.3.1
   Acetyl-CoA + H2O + Oxaloacetate -> CoA + Citrate  (cytoplasm)
   Genes: PROKKA_01880 or PROKKA_01030

17. acetyl-CoA:glyoxylate C-acetyltransferase (thioester-hydrolysing, carboxymethyl-forming), EC 2.3.3.9
   Acetyl-CoA + Glyoxylate + H2O -> (S)-Malate + CoA  (cytoplasm)
   Genes: PROKKA_03077

18. (S)-malate:NAD+ oxidoreductase (decarboxylating), EC 1.1.1.38, 1.1.1.39
   (S)-Malate + NAD+ -> Pyruvate + CO2 + NADH + H+  (cytoplasm)
   Genes: PROKKA_00964 or PROKKA_02211

19. (S)-Malate:NADP+ oxidoreductase(oxaloacetate-decarboxylating), EC 1.1.1.40
   (S)-Malate + NADP+ -> Pyruvate + CO2 + NADPH + H+  (cytoplasm)
   Genes: PROKKA_00964 or PROKKA_02211

20. (S)-malate:NAD+ oxidoreductase, EC 1.1.1.37, 1.1.1.299
   (S)-Malate + NAD+ <-> NADH + Oxaloacetate + H+  (cytoplasm)
   Genes: PROKKA_01623

21. L-Aspartate:2-oxoglutarate aminotransferase, EC 2.6.1.1
   Oxaloacetate + L-Glutamate <-> L-Aspartate + 2-Oxoglutarate  (cytoplasm)
   Genes: PROKKA_02062

22. ATP:L-aspartate 4-phosphotransferase, EC 2.7.2.4
   L-Aspartate + ATP -> ADP + 4-Phospho-L-aspartate  (cytoplasm)
   Genes: PROKKA_03367

23. L-Aspartate-4-semialdehyde:NADP+ oxidoreductase (phosphorylating), EC 1.2.1.11
   4-Phospho-L-aspartate + NADPH -> NADP+ + Orthophosphate + L-Aspartate 4-semialdehyde  (cytoplasm)
   Genes: PROKKA_00700

24. L-Homoserine:NAD+ oxidoreductase, EC 1.1.1.3
   L-Aspartate 4-semialdehyde + NADH + H+ -> L-Homoserine + NAD+  (cytoplasm)
   Genes: PROKKA_02968 or PROKKA_00885

25. ATP:L-homoserine O-phosphotransferase, EC 2.7.1.39
   L-Homoserine + ATP -> ADP + O-Phospho-L-homoserine  (cytoplasm)
   Genes: PROKKA_01400 or PROKKA_01819

26. O-phospho-L-homoserine phosphate-lyase (adding water;L-threonine-forming), EC 4.2.3.1
   O-Phospho-L-homoserine + H2O -> L-Threonine + Orthophosphate  (cytoplasm)
   Genes: PROKKA_00886

27. L-Homoserine:NADP+ oxidoreductase, EC 1.1.1.3
   L-Aspartate 4-semialdehyde + NADPH + H+ -> NADP+ + L-Homoserine  (cytoplasm)
   Genes: PROKKA_02968 or PROKKA_00885

28. L-2,4-diaminobutyrate:2-oxoglutarate 4-aminotransferase, EC 2.6.1.76, 2.6.1.-
   L-Glutamate + L-Aspartate 4-semialdehyde -> 2-Oxoglutarate + L-2,4-Diaminobutanoate  (cytoplasm)
   Genes: PROKKA_02117

29. GTP:oxaloacetate carboxy-lyase (adding GTP;phosphoenolpyruvate-forming), EC 4.1.1.32
   GTP + Oxaloacetate -> GDP + Phosphoenolpyruvate + CO2  (cytoplasm)
   Genes: PROKKA_01931

30. ITP:oxaloacetate carboxy-lyase (adding ITP; phosphoenolpyruvate-forming), EC 4.1.1.32
   ITP + Oxaloacetate -> IDP + Phosphoenolpyruvate + CO2  (cytoplasm)
   Genes: PROKKA_01931

31. (S)-malate hydro-lyase (fumarate-forming), EC 4.2.1.2
   Fumarate + H2O <-> (S)-Malate  (cytoplasm)
   Genes: PROKKA_02635 or PROKKA_00636

32. Acetyl-CoA:L-serine O-acetyltransferase, EC 2.3.1.30
   L-Serine + Acetyl-CoA -> CoA + O-Acetyl-L-serine  (cytoplasm)
   Genes: PROKKA_03214 or PROKKA_03269

33. O3-acetyl-L-serine:hydrogen-sulfide 2-amino-2-carboxyethyltransferase, EC 2.5.1.47, 2.5.1.65
   O-Acetyl-L-serine + Hydrogen sulfide -> L-Cysteine + Acetate  (cytoplasm)
   Genes: PROKKA_00566 or PROKKA_00932

34. Acetyl-CoA:carbon-dioxide ligase (ADP-forming), EC 6.4.1.2
   Acetyl-CoA + ATP + HCO3- -> Malonyl-CoA + ADP + Orthophosphate  (cytoplasm)
   Genes: (PROKKA_02610 or PROKKA_01722 or PROKKA_02609 or PROKKA_00534) and (PROKKA_03741 or PROKKA_02609 or PROKKA_03601)

35. Succinate:CoA ligase (ADP-forming), EC 6.2.1.5
   ADP + Orthophosphate + Succinyl-CoA <-> ATP + Succinate + CoA  (cytoplasm)
   Genes: PROKKA_01888 and PROKKA_01889

36. Succinyl-CoA:3-oxoadipate CoA-transferase, EC 2.8.3.6
   Succinyl-CoA + 3-Oxoadipate <-> Succinate + 3-Oxoadipyl-CoA  (cytoplasm)
   Genes: PROKKA_03731 and PROKKA_02783 and PROKKA_02740 and PROKKA_02741 and PROKKA_02784 and PROKKA_03732

37. Acetaldehyde:NADP+ oxidoreductase, EC 1.2.1.4, 1.2.1.5, 1.2.1.-
   Acetaldehyde + NADP+ + 2 H2O -> Acetate + NADPH + H+  (cytoplasm)
   Genes: PROKKA_03701 or PROKKA_02119 or PROKKA_02541 or PROKKA_00219

38. ethanol:NAD+ oxidoreductase, EC 1.1.1.1, 1.1.1.71
   Acetaldehyde + NADH + H+ <-> Ethanol + NAD+  (cytoplasm)
   Genes: PROKKA_02597 or PROKKA_01871 or PROKKA_02544 or PROKKA_02902

39. L-glutamate:NAD+ oxidoreductase (transaminating), EC 1.4.1.14
   2 L-Glutamate + NAD+ -> L-Glutamine + 2-Oxoglutarate + NADH + H+  (cytoplasm)
   Genes: PROKKA_01458 and PROKKA_01459

40. L-Glutamate:NADP+ oxidoreductase (transaminating), EC 1.4.1.13
   2 L-Glutamate + NADP+ -> L-Glutamine + 2-Oxoglutarate + NADPH + H+  (cytoplasm)
   Genes: PROKKA_02603 and PROKKA_01459

41. L-Glutamate:ammonia ligase (ADP-forming), EC 6.3.1.2
   L-Glutamate + Ammonia + ATP -> L-Glutamine + ADP + Orthophosphate  (cytoplasm)
   Genes: PROKKA_02198 or PROKKA_02507

42. 3-Phosphoserine:2-oxoglutarate aminotransferase, EC 2.6.1.52
   3-Phosphonooxypyruvate + L-Glutamate -> 2-Oxoglutarate + O-Phospho-L-serine  (cytoplasm)
   Genes: PROKKA_01986

43. O-Phospho-L-serine phosphohydrolase, EC 3.1.3.3
   O-Phospho-L-serine + H2O -> Orthophosphate + L-Serine  (cytoplasm)
   Genes: PROKKA_01285 or PROKKA_01819

44. 5,10-Methylenetetrahydrofolate:glycine hydroxymethyltransferase, EC 2.1.2.1
   Tetrahydrofolate + L-Serine + H2O <-> Glycine + 5,10-Methylenetetrahydrofolate  (cytoplasm)
   Genes: PROKKA_02319

45. 5,10-methylenetetrahydrofolate:NADP+ oxidoreductase, EC 1.5.1.5
   5,10-Methylenetetrahydrofolate + NADP+ <-> 5,10-Methenyltetrahydrofolate + NADPH  (cytoplasm)
   Genes: PROKKA_01925

46. 5,10-Methenyltetrahydrofolate 5-hydrolase (decyclizing), EC 3.5.4.9
   5,10-Methenyltetrahydrofolate + H2O -> 10-Formyltetrahydrofolate + H+  (cytoplasm)
   Genes: PROKKA_01925

47. 5-methyltetrahydrofolate:NADP+ oxidoreductase, EC 1.5.1.20
   5,10-Methylenetetrahydrofolate + NADPH -> 5-Methyltetrahydrofolate + NADP+  (cytoplasm)
   Genes: PROKKA_02214 or PROKKA_02853

48. Phosphonoacetate phosphonohydrolase, EC 3.11.1.2
   H2O + Phosphonoacetate -> Orthophosphate + Acetate  (cytoplasm)
   Genes: PROKKA_01676

49. isocitrate glyoxylate-lyase (succinate-forming), EC 4.1.3.1
   Isocitrate -> Succinate + Glyoxylate  (cytoplasm)
   Genes: PROKKA_00270

50. S-Formylglutathione hydrolase, EC 3.1.2.12
   H2O + S-Formylglutathione -> Glutathione + Formate  (cytoplasm)
   Genes: PROKKA_00496

51. formate:NAD+ oxidoreductase, EC 1.2.1.2
   Formate + NAD+ -> CO2 + NADH + H+  (cytoplasm)
   Genes: PROKKA_01960

52. Formic acid permease, EC 3.7.1.9
   Formate [cytoplasm] + H+ [cytoplasm] <-> External Formate [extracellular] + External H+ [extracellular]

53. ATP:sulfate adenylyltransferase, EC 2.7.7.4
   Sulfate + ATP -> Diphosphate + Adenylyl sulfate  (cytoplasm)
   Genes: PROKKA_00264 and PROKKA_00263

54. ATP:adenylylsulfate 3'-phosphotransferase, EC 2.7.1.25
   Adenylyl sulfate + ATP -> ADP + 3'-Phosphoadenylyl sulfate  (cytoplasm)

55. 3'-Phospho-5'-adenylyl sulfate 3'-phosphohydrolase, EC 3.1.3.7
   H2O + 3'-Phosphoadenylyl sulfate -> Orthophosphate + Adenylyl sulfate  (cytoplasm)
   Genes: PROKKA_03062

56. adenosine 3',5'-bisphosphate,sulfite:oxidized-thioredoxin oxidoreductase (3'-phosphoadenosine-5'-phosphosulfate -forming), EC 1.8.4.8
   3'-Phosphoadenylyl sulfate + Thioredoxin -> Thioredoxin disulfide + Sulfite + Adenosine 3',5'-bisphosphate  (cytoplasm)
   Genes: PROKKA_01818

57. hydrogen-sulfide:NADP+ oxidoreductase, EC 1.8.1.2
   Sulfite + 3 NADPH + 3 H+ -> Hydrogen sulfide + 3 NADP+ + 3 H2O  (cytoplasm)
   Genes: PROKKA_01702 or PROKKA_01794

58. thiosulfate:cyanide sulfurtranserase, EC 2.8.1.1
   Cyanide ion + Thiosulfate <-> Sulfite + Thiocyanate  (cytoplasm)
   Genes: PROKKA_01278

59. methanol:hydrogen-peroxide oxidoreductase, EC 1.11.1.6, 1.11.1.7, 1.11.1.21
   Hydrogen peroxide + Methanol -> 2 H2O + Formaldehyde  (cytoplasm)
   Genes: PROKKA_01281

60. succinate-semialdehyde:NAD+ oxidoreductase, EC 1.2.1.16, 1.2.1.24
   Succinate semialdehyde + NAD+ + H2O -> Succinate + NADH + H+  (cytoplasm)
   Genes: PROKKA_03704 or PROKKA_01365 or PROKKA_00083

61. succinate-semialdehyde:NADP+ oxidoreductase, EC 1.2.1.16, 1.2.1.79
   Succinate semialdehyde + NADP+ + H2O -> Succinate + NADPH + H+  (cytoplasm)
   Genes: PROKKA_03704 or PROKKA_01365 or PROKKA_00083

62. ammonia:NAD+ oxidoreductase, EC 1.7.1.4, 1.7.1.15
   Nitrite + 3 NADH + 3 H+ -> 3 NAD+ + Ammonia + 2 H2O  (cytoplasm)
   Genes: PROKKA_02616 and PROKKA_02617

63. ammonia:NADP+ oxidoreductase, EC 1.7.1.4
   Nitrite + 3 NADPH + 3 H+ -> 3 NADP+ + Ammonia + 2 H2O  (cytoplasm)
   Genes: PROKKA_02616

64. Anthranilate,NADH:oxygen oxidoreductase (1,2-hydroxylating, deaminating, decarboxylating), EC 1.14.12.1
   Anthranilate + Oxygen + NADH + H+ -> Catechol + Ammonia + CO2 + NAD+  (cytoplasm)
   Genes: PROKKA_02925 and PROKKA_02926

65. (1R,6S)-1,6-dihydroxycyclohexa-2,4-diene-1-carboxylate:NAD+ oxidoreductase (decarboxylating), EC 1.3.1.25
   NAD+ + (1R,6S)-1,6-Dihydroxycyclohexa-2,4-diene-1-carboxylate <-> NADH + CO2 + H+ + Catechol  (cytoplasm)
   Genes: PROKKA_03466

66. Catechol:oxygen 1,2-oxidoreductase(decyclizing), EC 1.13.11.1
   Oxygen + Catechol -> cis,cis-Muconate + 2 H+  (cytoplasm)
   Genes: PROKKA_02785

67. 2,5-Dihydro-5-oxofuran-2-acetate lyase (decyclizing), EC 5.5.1.1
   cis,cis-Muconate <-> (S)-5-Oxo-2,5-dihydrofuran-2-acetate  (cytoplasm)
   Genes: PROKKA_02787

68. (S)-5-oxo-2,5-dihydrofuran-2-acetate delta3-delat2-isomerase, EC 5.3.3.4
   (S)-5-Oxo-2,5-dihydrofuran-2-acetate <-> 2-Oxo-2,3-dihydrofuran-5-acetate  (cytoplasm)
   Genes: PROKKA_02786

69. 4-carboxymethylbut-3-en-4-olide enol-lactonohydrolase, EC 3.1.1.24
   H2O + 2-Oxo-2,3-dihydrofuran-5-acetate <-> 3-Oxoadipate  (cytoplasm)
   Genes: PROKKA_02744 and PROKKA_02781

70. anthranilate,NADPH:oxygen oxidoreductase (1,2-hydroxylating, deaminating, decarboxylating), EC 1.14.12.1
   Anthranilate + Oxygen + NADPH + H+ -> Catechol + Ammonia + CO2 + NADP+  (cytoplasm)
   Genes: PROKKA_02925 and PROKKA_02926

71. alpha-D-Glucose 1-phosphate 1,6-phosphomutase, EC 5.4.2.2, 5.4.2.5
   alpha-D-Glucose 6-phosphate <-> D-Glucose 1-phosphate  (cytoplasm)
   Genes: PROKKA_00114 or PROKKA_01038

72. D-Ribose-5-phosphate aldose-ketose-isomerase, EC 5.3.1.6
   D-Ribulose 5-phosphate <-> D-Ribose 5-phosphate  (cytoplasm)
   Genes: PROKKA_02717

73. ATP:D-ribose-5-phosphate diphosphotransferase, EC 2.7.6.1
   D-Ribose 5-phosphate + ATP -> 5-Phospho-alpha-D-ribose 1-diphosphate + AMP  (cytoplasm)
   Genes: PROKKA_02850 or PROKKA_00366

74. sedoheptulose-7-phosphate:D-glyceraldehyde-3-phosphate glycolaldehyde transferase, EC 2.2.1.1
   D-Ribose 5-phosphate + D-Xylulose 5-phosphate <-> D-Glyceraldehyde 3-phosphate + Sedoheptulose 7-phosphate  (cytoplasm)
   Genes: PROKKA_03138 or (PROKKA_00233 and PROKKA_00232)

75. D-glyceraldehyde 3-phosphate:NADP+ oxidoreductase, EC 1.2.1.9
   H2O + NADP+ + D-Glyceraldehyde 3-phosphate -> NADPH + H+ + 3-Phospho-D-glycerate  (cytoplasm)
   Genes: PROKKA_00629

76. ATP:3-phospho-D-glycerate 1-phosphotransferase, EC 2.7.2.3
   3-Phospho-D-glyceroyl phosphate + ADP <-> 3-Phospho-D-glycerate + ATP  (cytoplasm)
   Genes: PROKKA_03114

77. 3-Phospho-D-glycerate:NAD+ 2-oxidoreductase, EC 1.1.1.95
   3-Phospho-D-glycerate + NAD+ -> NADH + 3-Phosphonooxypyruvate + H+  (cytoplasm)
   Genes: PROKKA_01492

78. D-phosphoglycerate 2,3-phosphomutase, EC 5.4.2.11, 5.4.2.12
   3-Phospho-D-glycerate <-> 2-Phospho-D-glycerate  (cytoplasm)
   Genes: PROKKA_00892

79. D-glyceraldehyde-3-phosphate:NAD+ oxidoreductase (phosphorylating), EC 1.2.1.12, 1.2.1.59
   D-Glyceraldehyde 3-phosphate + Orthophosphate + NAD+ <-> NADH + 3-Phospho-D-glyceroyl phosphate + H+  (cytoplasm)
   Genes: PROKKA_02069 or PROKKA_03429

80. D-glyceraldehyde-3-phosphate aldose-ketose-isomerase, EC 5.3.1.1
   Glycerone phosphate <-> D-Glyceraldehyde 3-phosphate  (cytoplasm)
   Genes: PROKKA_00796

81. beta-D-fructose-1,6-bisphosphate D-glyceraldehyde-3-phosphate-lyase (glycerone-phosphate-forming), EC 4.1.2.13
   beta-D-Fructose 1,6-bisphosphate <-> D-Glyceraldehyde 3-phosphate + Glycerone phosphate  (cytoplasm)
   Genes: PROKKA_03112

82. L-Fuculose-1-phosphate lactaldehyde-lyase, EC 4.1.2.17
   L-Fuculose 1-phosphate <-> Glycerone phosphate + (S)-Lactaldehyde  (cytoplasm)
   Genes: PROKKA_00907

83. sedoheptulose-7-phosphate:D-glyceraldehyde-3-phosphate glyceronetransferase, EC 2.2.1.2
   D-Glyceraldehyde 3-phosphate + Sedoheptulose 7-phosphate <-> D-Erythrose 4-phosphate + beta-D-Fructose 6-phosphate  (cytoplasm)
   Genes: PROKKA_02584

84. beta-D-Fructose 6-phosphate:D-glyceraldehyde-3-phosphate glycolaldehyde transferase, EC 2.2.1.1
   D-Xylulose 5-phosphate + D-Erythrose 4-phosphate <-> beta-D-Fructose 6-phosphate + D-Glyceraldehyde 3-phosphate  (cytoplasm)
   Genes: PROKKA_03138 or (PROKKA_00233 and PROKKA_00232)

85. alpha-D-Glucose 6-phosphate ketol-isomerase, EC 5.3.1.9
   alpha-D-Glucose 6-phosphate <-> beta-D-Fructose 6-phosphate  (cytoplasm)
   Genes: PROKKA_01040

86. beta-D-Glucose 6-phosphate ketol-isomerase, EC 5.3.1.9
   beta-D-Glucose 6-phosphate <-> beta-D-Fructose 6-phosphate  (cytoplasm)
   Genes: PROKKA_01040

87. 4-hydroxybenzoate,NADPH:oxygen oxidoreductase (3-hydroxylating), EC 1.14.13.2, 1.14.13.33
   NADPH + Oxygen + H+ + 4-Hydroxybenzoate -> H2O + NADP+ + 3,4-Dihydroxybenzoate  (cytoplasm)
   Genes: PROKKA_03709

88. Protocatechuate:oxygen 3,4-oxidoreductase (decyclizing), EC 1.13.11.3
   Oxygen + 3,4-Dihydroxybenzoate -> 3-Carboxy-cis,cis-muconate + H+  (cytoplasm)
   Genes: PROKKA_02747 and PROKKA_02748

89. 2-Carboxy-2,5-dihydro-5-oxofuran-2-acetate lyase (decyclizing), EC 5.5.1.2
   2-Carboxy-2,5-dihydro-5-oxofuran-2-acetate <-> 3-Carboxy-cis,cis-muconate  (cytoplasm)
   Genes: PROKKA_02743

90. glycolaldehyde:NAD+ oxidoreductase, EC 1.2.1.21
   Glycolaldehyde + NAD+ + H2O -> NADH + Glycolate  (cytoplasm)

91. Glycolate permease, EC 3.8.1.2, 3.8.1.3
   External Glycolate [extracellular] <-> Glycolate [cytoplasm]

92. D-Ribulose-5-phosphate 3-epimerase, EC 5.1.3.1
   D-Ribulose 5-phosphate <-> D-Xylulose 5-phosphate  (cytoplasm)
   Genes: PROKKA_00494

93. D-Glucose 1-epimerase, EC 5.1.3.3
   alpha-D-Glucose <-> beta-D-Glucose  (cytoplasm)
   Genes: PROKKA_00227

94. Pyridoxamine:oxygen oxidoreductase (deaminating), EC 1.4.3.5
   Pyridoxamine + Oxygen + H2O -> Pyridoxal + Hydrogen peroxide + Ammonia  (cytoplasm)
   Genes: PROKKA_01218

95. pyridoxine:oxygen oxidoreductase (deaminating), EC 1.1.3.12, 1.4.3.5
   Pyridoxine + Oxygen -> Pyridoxal + Hydrogen peroxide  (cytoplasm)
   Genes: PROKKA_01218

96. ATP:D-Gluconate 6-phosphotransferase, EC 2.7.1.12
   D-Gluconic acid + ATP -> 6-Phospho-D-gluconate + ADP  (cytoplasm)
   Genes: PROKKA_00630

97. 6-Phospho-D-gluconate hydro-lyase(2-dehydro-3-deoxy-6-phospho-D-gluconate-forming), EC 4.2.1.12
   6-Phospho-D-gluconate -> 2-Dehydro-3-deoxy-6-phospho-D-gluconate + H2O  (cytoplasm)
   Genes: PROKKA_00633

Subsystem: Microbial metabolism in diverse environments